Organism: Homo sapiens

Regulation collected from pathway and interaction resources:
AURKA (Aurora kinase A) activates [this gene product] [HPRD, PhosphoPoint, PhosphoSite, SIGNOR, iPTMnet, phosphoELM; PMID 12354758]
Phosphorylation at Ser24 by AURKA [HPRD, KEA, PhosphoSite, SIGNOR, phosphoELM; PMID 12354758]
Phosphorylation at Ser85 by AURKA [HPRD, PhosphoSite, SIGNOR, phosphoELM; PMID 12354758]
Binding partners, no direction known: BCL11B [HINT, InnateDB; PMID 16091750, 33961781]; CHD3 [HINT, Lit-BM-17; PMID 25123934, 28977666]; CHD4 [HINT, Lit-BM-17; PMID 25123934, 28977666, 21670149, 25247294]; GATAD2A [HINT, HPRD, HuRI; PMID 12183469, 16738318, 25123934, 33961781]; GATAD2B [HINT, HPRD, IntAct; PMID 11756549, 12183469, 16738318, 25123934, 33961781, 25416956]; HDAC1 [HINT, HPRD, IntAct, Lit-BM-17, SPIKE; PMID 10444591, 12124384, 21258344, 23752268, 24048479, 25123934, 26496610, 33961781, 35271311, 11102443, 16428440, 17827154, 19041848, 21670149]; HDAC2 [HINT, Lit-BM-17; PMID 21258344, 23752268, 25123934, 35271311, 17827154, 19041848, 20388487]; KDM1A [HINT, Lit-BM-17; PMID 19703393, 21937684, 23455924]; MBD2 [HINT, HPRD, InnateDB, Lit-BM-17; PMID 10444591, 10947852, 15456747, 15701600, 11297506]; [this gene product] [HINT, HPRD, Lit-BM-17; PMID 10947852, 12183469, 15456747, 15701600, 30980593]; MBD3L1 [HPRD, Lit-BM-17; PMID 15456747]; MBD3L2 [HINT, InnateDB, Lit-BM-17; PMID 15701600, 33961781]; MKRN3 [HINT, HuRI; PMID 34692086]; MTA1 [HINT, Lit-BM-17; PMID 22196727, 25123934, 26028330, 21670149]; MTA2 [HINT, HPRD, Lit-BM-17, SPIKE; PMID 10444591, 12124384, 19703393, 25123934, 11297506]; MTA3 [HINT, Lit-BM-17; PMID 21258344, 25123934, 26028330, 12705869]; RBBP4 [HINT, HPRD, Lit-BM-17; PMID 10444591, 25123934, 33961781, 35271311, 21670149, 27705803]; RBBP7 [HINT, HPRD, Lit-BM-17; PMID 10444591, 25123934, 33961781, 26186194, 27705803]; SPEN [HPRD, SPIKE; PMID 11331609, 16713569]; STMN2 [HINT, HuRI; PMID 33961781]

Intercellular roles and location: intracellular

Target: MBD3
Identifier: O95983
Protein name: Methyl-CpG-binding domain protein 3